ModelSEED biochemistry: EC 1.10.9

6 reactions.

rxn11995 | plastoquinol:oxidized-plastocyanin oxidoreductase | Plastoquinol-1 + 2 Oxidized plastocyanin <=> 2 H+ + 2 Reduced plastocyanin + Plastoquinone-1 | EC 1.10.9.1; KEGG R03817
rxn12059 | Plastoquinol:oxidized-plastocyanin oxidoreductase | 2 Oxidized plastocyanin + Plastoquinol-9 <=> 2 H+ + Plastoquinone A + 2 Reduced plastocyanin | EC 1.10.9.1; KEGG R08409
rxn20595 | plastoquinol-plastocyanin reductase | Plastoquinol-9 + 2 Oxidized-Plastocyanins <=> 2 H+ + Plastoquinone A + 2 Plastocyanin-Reduced | EC 1.10.9.1, 1.10.99.1; MetaCyc PLASTOQUINOL--PLASTOCYANIN-REDUCTASE-RXN; also called cytochrome b6/ complex; cytochrome b6/f complex; cytochrome b6f complex; cytochrome f/b6 complex
rxn20596 | plastoquinol-plastocyanin reductase | Plastoquinol-9 + 2 Oxidized-Plastocyanins <=> 2 H+ + Plastoquinone A + 2 Plastocyanin-Reduced | EC 1.10.9.1, 1.10.99.1; MetaCyc PLASTOQUINOL--PLASTOCYANIN-REDUCTASE-RXN; also called cytochrome b6/ complex; cytochrome b6/f complex; cytochrome b6f complex; cytochrome f/b6 complex; obsolete duplicate of rxn20595, rxn38264
rxn37613 | plastoquinol-plastocyanin reductase | 2 Oxidized-Plastocyanins + plastoquinol A <=> 4 H+ + Plastoquinone A + 2 Plastocyanin-Reduced | EC 1.10.9.1; also called Cytochrome b6f complex; cytochrome b6/ complex; cytochrome b6/f complex; plastoquinol/plastocyanin oxidoreductase
rxn38264 | plastoquinol-plastocyanin reductase | Plastoquinol-9 + 2 Oxidized-Plastocyanins <=> 2 H+ + Plastoquinone A + 2 Plastocyanin-Reduced | EC 1.10.9.1, 1.10.99.1; MetaCyc PLASTOQUINOL--PLASTOCYANIN-REDUCTASE-RXN; also called cytochrome b6/ complex; cytochrome b6/f complex; cytochrome b6f complex; cytochrome f/b6 complex; obsolete duplicate of rxn20595, rxn20596